MNXR177829: cis-delta19-37-hydroxy-38-methyl-C57:1-[acp] reductase

Reaction: a trans-delta18-37-hydroxy-20,38-dimethyl-C58:1-[acp] (MNXM13104) = a cis-delta19-37-hydroxy-38-methyl-C57:1-[acp] (MNXM8435)
Not balanced or not checked.
Compounds:
- a trans-delta18-37-hydroxy-20,38-dimethyl-C58:1-[acp] (MNXM13104; metacycM:trans-D18-37-OH-38-Me-C58-1-ACPs), C72H137N3O10PS*2, charge -1, SMILES [*]N[C@@H](COP(=O)([O-])OCC(C)(C)[C@@H](O)C(=O)NCCC(=O)NCCSC(=O)CCCCCCCCCCCCCCCCC/C=C/C(C)CCCCCCCCCCCCCCCC(O)C(C)CCCCCCCCCCCCCCCCCC)C([*])=O
- a cis-delta19-37-hydroxy-38-methyl-C57:1-[acp] (MNXM8435; metacycM:cis-D19-37-OH-38-Me-C57-1-ACPs), C71H135N3O10PS*2, charge -1, SMILES [*]N[C@@H](COP(=O)([O-])OCC(C)(C)[C@@H](O)C(=O)NCCC(=O)NCCSC(=O)CCCCCCCCCCCCCCCCC/C=C\CCCCCCCCCCCCCCCCC(O)C(C)CCCCCCCCCCCCCCCCCC)C([*])=O
EC numbers: 2.1.1.-

The same reaction in each source database:
- ModelSEED rxn26624 (cis-delta19-37-hydroxy-38-methyl-C57:1-[acp] reductase; RXN1G-3232.c): a cis-delta19-37-hydroxy-38-methyl-C57:1-[acp] = a trans-delta18-37-hydroxy-38-methyl-C58:1-[acp]
